Nit2 (MGI:MGI:1261838)
Organism: Mus musculus
Type: Gene Ontology causal activity model

Other statements:
- Nit2 (located in mitochondrion (part of brain)) [high throughput direct assay: PMID 14651853]
- Nit2 (located in mitochondrion (part of heart)) [high throughput direct assay: PMID 14651853]
- Nit2 (located in mitochondrion (part of liver)) [high throughput direct assay: PMID 14651853]
- Nit2 (located in mitochondrion (part of metanephros)) [high throughput direct assay: PMID 14651853]